Reaction: NADH + H(+) + 3-(2,3-dihydroxyphenyl)propanoate = Cis-3-(3-carboxyethyl)-3,5-cyclohexadiene-1,2-diol + NAD(+)
Mass and charge balanced.
Compounds:
- NADH (MNXM10; chebi:57945), C21H27N7O14P2, charge -2, SMILES NC(=O)C1=CN([C@@H]2O[C@H](COP(=O)([O-])OP(=O)([O-])OC[C@H]3O[C@@H](N4C=NC5=C4N=CN=C5N)[C@H](O)[C@@H]3O)[C@@H](O)[C@H]2O)C=CC1
- H(+) (MNXM1; mnx:PROTON), H, charge 1, SMILES [H+]
- 3-(2,3-dihydroxyphenyl)propanoate (MNXM826; chebi:46951), C9H9O4, charge -1, SMILES O=C([O-])CCC1=C(O)C(O)=CC=C1
- Cis-3-(3-carboxyethyl)-3,5-cyclohexadiene-1,2-diol (MNXM730693; biggM:cechddd), C9H11O4, charge -1, SMILES O=C([O-])CCC1=CC=CC(O)C1O
- NAD(+) (MNXM8; chebi:57540), C21H26N7O14P2, charge -1, SMILES NC(=O)C1=CC=C[N+]([C@@H]2O[C@H](COP(=O)([O-])OP(=O)([O-])OC[C@H]3O[C@@H](N4C=NC5=C4N=CN=C5N)[C@H](O)[C@@H]3O)[C@@H](O)[C@H]2O)=C1

The same reaction in each source database:
- BiGG: 3-(2,3-Dihydroxyphenyl)propanoate + H+ + Nicotinamide adenine dinucleotide - reduced = Cis-3-(3-carboxyethyl)-3,5-cyclohexadiene-1,2-diol + Nicotinamide adenine dinucleotide
- VMH: Nicotinamide adenine dinucleotide + cis-3-(3-carboxyethyl)-3,5-cyclohexadiene-1,2-diol => h + Nicotinamide adenine dinucleotide - reduced + 3-(2,3-Dihydroxyphenyl)propanoate

Names: 2,3-dihydroxyphenylpropionate dehydrogenase; 3-(cis-5,6-dihydroxycyclohexa-1,3-dien-1-yl)propanoate dehydrogenase
EC numbers: 1.3.1.87 (3-(cis-5,6-dihydroxycyclohexa-1,3-dien-1-yl)propanoate dehydrogenase)
Source identifiers: BiGG DHPPD, VMH DHPPD
MetaNetX MNXR149684
